Organism: Auxenochlorella protothecoides (Green microalga) (Chlorella protothecoides)

Member: Light-independent protochlorophyllide reductase subunit B, gene chlB, UniProt Q6VQA8, EC 1.3.7.7
  chlorophyllide a + oxidized 2[4Fe-4S]-[ferredoxin] + 2 ADP + 2 phosphate = protochlorophyllide a + reduced 2[4Fe-4S]-[ferredoxin] + 2 ATP + 2 H2O [RHEA:28202]
  Cofactors: [4Fe-4S] cluster
  Location: Plastid, chloroplast
  Function: Component of the dark-operative protochlorophyllide reductase (DPOR) that uses Mg-ATP and reduced ferredoxin to reduce ring D of protochlorophyllide (Pchlide) to form chlorophyllide a (Chlide). This reaction is light-independent. The NB-protein (ChlN-ChlB) is the catalytic component of the complex.
  Evidence for the pathway: by sequence model
Member: Light-independent protochlorophyllide reductase iron-sulfur ATP-binding protein, gene chlL, UniProt Q6VQA9, EC 1.3.7.7
  chlorophyllide a + oxidized 2[4Fe-4S]-[ferredoxin] + 2 ADP + 2 phosphate = protochlorophyllide a + reduced 2[4Fe-4S]-[ferredoxin] + 2 ATP + 2 H2O [RHEA:28202]
  Cofactors: [4Fe-4S] cluster
  Location: Plastid, chloroplast
  Evidence for the pathway: by sequence model
Member: Light-independent protochlorophyllide reductase subunit N, gene chlN, UniProt Q7YKW4, EC 1.3.7.7
  chlorophyllide a + oxidized 2[4Fe-4S]-[ferredoxin] + 2 ADP + 2 phosphate = protochlorophyllide a + reduced 2[4Fe-4S]-[ferredoxin] + 2 ATP + 2 H2O [RHEA:28202]
  Cofactors: [4Fe-4S] cluster
  Location: Plastid, chloroplast
  Function: Component of the dark-operative protochlorophyllide reductase (DPOR) that uses Mg-ATP and reduced ferredoxin to reduce ring D of protochlorophyllide (Pchlide) to form chlorophyllide a (Chlide). This reaction is light-independent. The NB-protein (ChlN-ChlB) is the catalytic component of the complex.
  Evidence for the pathway: by sequence model

Pathway: chlorophyll biosynthesis (light-independent) (porphyrin-containing compound metabolism) in Auxenochlorella protothecoides (Green microalga) (Chlorella protothecoides).
